Regulon: Zur regulon
Species: Bacteroides plebeius DSM 17135
Database: RegPrecise 3
Biological process: Zinc homeostasis
Effector: Zinc ion, (Zn2+)
Regulator family: FUR
Regulator locus tag: BACPLE_03349
Regulog: Zur - Bacteroidaceae
Regulator type: Transcription factor
Regulation mode: repressor
Size: 3 genes in 1 operons
Method: comparative genomics reconstruction; positions are relative to the first gene's start codon

Regulated operons:
Operon czcB-czcA-czcC
  Site: TTGCAACCTGTTTGCAA at -20 (score 5.6)
  czcB (BACPLE_01608): Zinc efflux system, CzcB protein
  czcA (BACPLE_01609): Zinc efflux system, CzcA protein
  czcC (BACPLE_01610): Zinc efflux system, CzcC protein
